# transcriptional activator CaiF
KEGG ortholog K08277
Symbol: caiF

Functional classification:
  KEGG Orthology (KO) > Brite Hierarchies > Protein families: genetic information processing > Transcription factors
  Transcription factors > Prokaryotic type > Other transcription factors > Others

Genes in model organisms:
  Escherichia coli K-12 MG1655: caiF

References:
  Eichler K et al. Identification and characterization of the caiF gene encoding a potential transcriptional activator of carnitine metabolism in Escherichia coli. J Bacteriol 178:1248-57 (1996) PMID:8631699
  Buchet A et al. Positive co-regulation of the Escherichia coli carnitine pathway cai and fix operons by CRP and the CaiF activator. Mol Microbiol 34:562-75 (1999) doi:10.1046/j.1365-2958.1999.01622.x
